Organism: Bos taurus
Type: enzyme
EC: 2.4.1.1
General function: Carbohydrate transport and metabolism
Specific function: Phosphorylase is an important allosteric enzyme in carbohydrate metabolism. Enzymes from different sources differ in their regulatory mechanisms and in their natural substrates. However, all known phosphorylases share catalytic and structural properties (By similarity).

Reactions
Glycogen + Hydrogen phosphate => Amylose + Glucose 1-phosphate

Associated metabolites
ADP; Glucose 6-phosphate; Pyridoxal 5'-phosphate; Glucose 1-phosphate

Pathways
Starch and Sucrose Metabolism (SMP0087252)

Protein: Glycogen phosphorylase, liver form (gene PYGL, UniProt Q0VCM4, BMDBP01208)